Curated chemical-gene interactions, Comparative Toxicogenomics Database
Organism: Homo sapiens

The compound results in decreased secretion of protein:
- CXCL8 (PMID 23844176)

Interactions in context:
- the compound inhibits the reaction [Indican results in decreased expression of KL mRNA] (PMID 21389697)
- the compound inhibits the reaction [Indican results in decreased expression of KL protein] (PMID 21389697)

Compound: isohelenin (MeSH C103906)
